A KEGG ortholog group

Pathways
Axon guidance (map04360)

The ortholog described above: actin-binding LIM protein
KEGG ortholog K07520
Symbol: ABLIM

Genes in model organisms
Homo sapiens (human): ABLIM3, ABLIM1, ABLIM2
Mus musculus (house mouse): Ablim1, Ablim2, Ablim3
Drosophila melanogaster (fruit fly): Unc-115b, Unc-115a
Caenorhabditis elegans (nematode): unc-115
Rattus norvegicus (rat): Ablim3, Ablim1, Ablim2
Danio rerio (zebrafish): ablim1a, ablim1b, ablim3, ablim2

References
Roof DJ et al. Molecular characterization of abLIM, a novel actin-binding and double zinc finger protein. J Cell Biol 138:575-88 (1997) PMID:9245787
